RAD17 [nucleoplasm]
Signalling relations curated in SPIKE. Organism: Homo sapiens.
RAD17 [nucleoplasm]

- Family with members: RAD17